Text mining of the figure suggests these Homo sapiens genes: CRH, AVP, ARC

Caption: Early life stress can influence development of the HPA axis, as well as regulation of satiety-related hormones, leptin, insulin, and ghrelin to alter feeding behavior long-term. Thus, early life stress can lead to epigenetic modification of glucocorticoid receptor (GR) expression in the hypothalamus and hippocampus and arginine vasopressin (AVP) and corticotropin-releasing hormone (CRH) in the hypothalamus, resulting in suppressed GR and increased AVP and CRH activity in response to stress later in life. Synaptic pruning in the hippocampus and circulating 11βHSD2 are also affected leading to elevated circulating glucocorticoid (GC) concentrations both under basal conditions and in response to stress. These effects of early life stress are ultimately seen in altered outputs from the paraventricular nucleus of the hypothalamus (PVN) to feeding-related nuclei such as the arcuate nucleus (ARC) and the dorsomedial nucleus of the hypothalamus (DMH). Early life stress can also potentially induce increased release of trophic/satiety hormones such as leptin, insulin, and ghrelin, again influencing appetite, feeding behavior, and metabolism throughout life.
Paper: Eating behavior and stress: a pathway to obesity. Luba Sominsky, et al. Front Psychol. 2014;5:434. PMC4026680, F1
Pathway figure: Early life stress can influence development of the HPA axis, as well as regulation of satiety-related hormones, leptin, insulin, and ghrelin to alter feeding behavior long-term
